cis-keto1-trehalose-monomyclolate (cpd16937) in ModelSEED biochemistry

formula C96H184O14, charge 0, mass 1560.0

Formed in:
- H2O + cis-keto1-trehalose-monomyclolate-phosphate <=> Phosphate + H+ + cis-keto1-trehalose-monomyclolate (rxn13552)
Consumed in:
- alpha1-trehalose-monomyclolate + cis-keto1-trehalose-monomyclolate <=> TRHL + trehalose-dimycolate--alpha-mycolate--ketomycolate-tdm3 (rxn13535)